Automatic matches of the figure's words to Homo sapiens gene names (unchecked): GRB2, PIK3R1, KRAS, PIK3CA, PTEN, TSC1, PDK1, TSC2, RICTOR, MTOR, DEPTOR, RHEB

Caption: (A) Structural domains of AKT. AKT1, AKT2 and AKT3 share common domain structure with other members of the cAMP‐dependent, cGMP‐dependent and protein kinase C (AGC) subfamily of protein kinases: this consists of an N‐terminus pleckstrin homology (PH) domain, a large central kinase domain and a C‐terminus hydrophobic domain. (B) The PI3K-AKT-mTOR pathway. A selection of the downstream targets of AKT is shown.
Paper: Clinical Development of AKT Inhibitors and Associated Predictive Biomarkers to Guide Patient Treatment in Cancer Medicine. Niamh Coleman, et al. Pharmgenomics Pers Med. 2021;14:1517-1535. PMC8630372, F1
Pathway figure: Clinical Development of AKT Inhibitors and Associated Predictive Biomarkers to Guide Patient Treatment in Cancer Medicine
